Aryl hydrocarbon receptor activation leading to early life stage mortality, via increased COX-2
Adverse outcome pathway 21, AOP-Wiki. Short name: AhR mediated mortality, via COX-2
OECD status: WPHA/WNT Endorsed

Abstract:
This adverse outcome pathway details the linkage between activation of the aryl hydrocarbon receptor (AhR) and early life stage mortality in oviparous vertebrates. This AOP can be initiated by a range of planar aromatic hydrocarbons, but is best known as the target of dioxin-like compounds (DLCs). These planar compounds are able to bind to the AhR causing heterodimerization with the aryl hydrocarbon nuclear translocator (ARNT) and interaction with dioxin-responsive elements on the DNA causing an up-regulation in dioxin responsive genes. Hundreds to thousands of genes are regulated, either directly or indirectly, by the AhR. One dioxin-responsive gene is cyclooxygenase 2 (COX-2) which has roles in development of the cardiovascular system. Up-regulation in expression of COX-2 causes alteration in cardiovascular development and function which results in reduced heart pumping efficiency, reduced blood flow, and eventual cardiac collapse and death. Comparable apical manifestations of activation of the AhR have been recorded across freshwater and marine teleost and non-teleost fishes, as well as birds. Therefore, this AOP might be broadly applicable across oviparous vertebrate taxa. Despite conservation in the AOP across taxa, great differences in sensitivity to perturbation exist both among and within taxonomic groups. Therefore, this AOP has utility in support of application toward the mechanistic understanding of adverse effects of chemicals that act as agonists of the AhR, particularly with regard to cross-chemical, cross-species, and cross-taxa extrapolation.
In general, biological plausibility of this AOP is strong based heavily on evidence collected from zebrafish (Danio rerio) through mechanistic investigations by use of targeted knockdown of AhR, ARNT, or COX-2 and through use of selective agonists and antagonists of COX-2. Quantitative understanding is largely limited to the indirect KER between AhR activation and early life stage mortality.
Activation of the AhR causes pleotropic responses, including interaction with multiple potential target genes such as CYP1A, Sox9b, and HIF1a/VEGF. Therefore, it is a challenge to elucidate the precise series of key events which link activation of the AhR to early life stage mortality. Because of this uncertainty, other AOPs, such as through the HIF1a/VEGF signalling pathway (AOP 150), have also been developed. These other AOPs likely occur simultaneously with COX-2 to cause altered cardiovascular development and function leading to early life stage mortality.

Events in order:
1. Molecular initiating event: Activation, AhR [molecular level]
2. Key event: dimerization, AHR/ARNT [molecular level]
3. Key event: Increase, COX-2 expression [molecular level]
4. Key event: Altered, Cardiovascular development/function [organ level]
5. Key event: Increase, Early Life Stage Mortality [individual level]

Causal links:
- Activation, AhR -> dimerization, AHR/ARNT (adjacent, evidence high, quantitative understanding moderate)
- dimerization, AHR/ARNT -> Increase, COX-2 expression (adjacent, evidence high, quantitative understanding moderate)
- Increase, COX-2 expression -> Altered, Cardiovascular development/function (adjacent, evidence moderate, quantitative understanding moderate)
- Altered, Cardiovascular development/function -> Increase, Early Life Stage Mortality (adjacent, evidence high, quantitative understanding low)
- Activation, AhR -> Increase, Early Life Stage Mortality (non-adjacent, evidence high, quantitative understanding moderate)

Prototypical stressors: 2,3,7,8-tetrachlorodibenzo-p-dioxin (TCDD)

Taxa (evidence): zebrafish (high), medaka (high), Gallus gallus (high)
Life stages: Embryo (high), Development (high)
Sex: Unspecific (high)

Background:
- The aryl hydrocarbon receptor (AhR) is a ligand-activated transcription factor in the basic helix-loop-helix-PER-ARNT-SIM (bHLH-PAS) family of proteins (Okey 2007). The AhR is a highly conserved and ancient protein with homologs having been identified in most major animal groups, apart from the most ancient lineages, such as sponges (Porifera) (Hahn et al 2002).
- Investigations of invertebrates possessing early homologs of the AhR suggest that the AhR evolutionarily functioned in regulation of the cell cycle, cellular proliferation and differentiation, and cell-to-cell communications (Hahn et al 2002). However, critical functions in angiogenesis, regulation of the immune system, neuronal processes, metabolism, development of the heart and other organ systems, and detoxification have emerged sometime in early vertebrate evolution (Duncan et al 1998; Lahvis and Bradfield 1998; Emmons et al 1999).
- Activation of the AhR by anthropogenic pollutants that act as agonists can result in a range of adverse biological effects. These effects can include hepatotoxicity, histological lesions, hemopoiesis, suppression of immune responses and healing, impaired reproductive and endocrine processes, teratogenesis, carcinogenesis, wasting syndrome, and mortality (Kleeman et al 1988; Spitsbergen et al 1986; Walter et al 2000; Giesy et al 2002; Spitsbergen et al 1988a; 1988b).
- Despite the AhR being a highly conserved protein, differences in relative sensitivity to adverse effects both among and within vertebrate taxa are greater than 1000-fold (Cohen-Barnhouse et al 2011; Doering et al 2013; Hengstler et al 1999; Korkalainen et al 2001).
- Differences in binding affinity and transactivation of the AhR have been implicated as a key mechanism contributing to differences in sensitivity to agonists of the AhR among species and taxa. However, the precise mechanisms are not fully understood for all taxa.
- High-throughput, next-generation ‘OMICs’ technologies have identified hundreds to thousands of different genes that are regulated, either directly or indirectly, by the AhR (Brinkmann et al 2016; Doering et al 2016; Huang et al 2014; Li et al 2013; Whitehead et al 2010). These genes include Phase I and Phase II biotransformation enzymes, such as cytochrome P450 1A (CYP1A). Expressions and activities of CYP1A are routinely used as biomarkers of exposure to anthropogenic pollutants that act as agonists of the AhR (Whyte et al 2008).
- One gene which is regulated by AhR is cyclooxygenase-2 (COX-2) which is known to have roles in development of the heart in vertebrates (Dong et al 2010; Teraoka et al 2008; 2014). AhR-mediated dysregulation of COX-2 is associated with altered cardiovascular development, decreased blood flow, and cardiac failure causing mortality in early life stages of fish and birds (Dong et al 2010; Teraoka et al 2008; 2014).
- Exposure to mixtures of agonists of the AhR during the 1950’s, 1960’s, and 1970’s has been implicated in early life stage mortality of Lake Ontario lake trout (Salvelinus namaycush) leading to population collapse (Cook et al 2003). However, populations of mummichog (Fundulus heteroclitus) and Atlantic tomcod (Microgadus tomcod) exposed to lethal concentrations of agonists of the AhR have evolved tolerance through several mechanisms which has protected against population collapse (Nacci et al 2010; Wirgin et al 2011).

Evidence for chemical initiation (Activation, AhR):
The AHR can be activated by several structurally diverse chemicals, but binds preferentially to planar halogenated aromatic hydrocarbons and polycyclic aromatic hydrocarbons. Dioxin-like compounds (DLCs), which include polychlorinated dibenzo-p-dioxins (PCDDs), polychlorinated dibenzofurans (PCDFs) and certain polychlorinated biphenyls (PCBs), are among the most potent AHR ligands[38]. Only a subset of PCDD, PCDF and PCB congeners has been shown to bind to the AHR and cause toxic effects to those elicited by TCDD. Until recently, TCDD was considered to be the most potent DLC in birds[39]; however, recent reports indicate that 2,3,4,7,8-pentachlorodibenzofuran (PeCDF) is more potent than TCDD in some species of birds.[40][13][41][21][42][43] When screened for their ability to induce aryl hydrocarbon hydroxylase (AHH) activity, dioxins with chlorine atoms at a minimum of three out of the four lateral ring positions, and with at least one non-chlorinated ring position are the most active[44]. Of the dioxin-like PCBs, non-ortho congeners are the most toxicologically active, while mono-ortho PCBs are generally less potent[45][9]. Chlorine substitution at ortho positions increases the energetic costs of assuming the coplanar conformation required for binding to the AHR [45]. Thus, a smaller proportion of mono-ortho PCB molecules are able to bind to the AHR and elicit toxic effects, resulting in reduced potency of these congeners. Other PCB congeners, such as di-ortho substituted PCBs, are very weak AHR agonists and do not likely contribute to dioxin-like effects [9].
- Contrary to studies of birds and mammals, even the most potent mono-ortho PCBs bind to AhRs of fishes with very low affinity, if at all (Abnet et al 1999; Doering et al 2014; 2015; Eisner et al 2016; Van den Berg et al 1998).
The role of the AHR in mediating the toxic effects of planar hydrophobic contaminants has been well studied, however the endogenous role of the AHR is less clear [1]. Some endogenous and natural substances, including prostaglandin PGG2 and the tryptophan derivatives indole-3-carbinol, 6-formylindolo[3,2-b]carbazole (FICZ) and kynurenic acid can bind to and activate the AHR. [6][46][47][48][49] The AHR is thought to have important endogenous roles in reproduction, liver and heart development, cardiovascular function, immune function and cell cycle regulation [50][38][51][52][53][54][46][55][56][57] and activation of the AHR by DLCs may therefore adversely affect these processes.

Overall assessment:
Assessment of WoE calls:
Activation, AhR leads to dimerization, AHR/ARNT: High
Rationale: The call of 'High' is based on overwhelming empirical evidence in numerous species of mammals, birds, amphibians, and fishes. Further, because of overwhelming evidence of essentiality based on targeted knockdown/knockout studies. No uncertainties or inconsistencies are known which affect the WoE call.
Dimerization, AHR/ARNT leads to increase, COX-2 expression: High
Rationale: The call of "High" is based on convincing empirical evidence in three species (two fish and one bird). Further, because of convincing biological plausibility based on identification of dioxin-response elements in the promoter region of COX-2. Uncertainties and inconsistencies are only related to lack of any information on species outside of the three model species that have been investigated.
Increase, COX-2 expression leads to altered, cardiovascular development/function: Moderate
Rationale: The call of "Moderate" is based on overwhelming empirical evidence and evidence of essentiality in three species (two fish and one bird) based on studies using targeted knockdown of genes and selective agonists/antagonists. However, a lack of information on the role of COX-2 in cardiovascular development/function makes biological plausibility questionable at this time. Further, there is some uncertainty associated with pleiotropic effects of AhR activation and the high probability of multiple mechanisms acting concurrently to cause altered cardiovascular development/function.
Altered, cardiovascular development/function leads to increase, early life stage mortality; High
Rationale: The call of "High" is based on overwhelming empirical evidence and biological plausibility in numerous species of mammals, birds, and fish. There are no known uncertainties or inconsistencies at this time.
Activation, AhR leads to increase, early life stage mortality: High
Rationale: The call of "High" is based on overwhelming empirical evidence and evidence of essentiality in numerous species of mammals, birds, amphibians, and fishes using regression analysis and targeted knockdown/knockout of AhR. There are no known uncertainties of inconsistences at this time.

Domain of applicability:
Sex: This AOP is only applicable to early life stages prior to sexual differentiation.
Life stages: This AOP is only applicable starting from embryonic development. In zebrafish, this critical window extends from fertilization to approximately 24 hours post fertilization (hpf) (Belair et al 2001; Goldstone & Stegeman 2008).
Taxonomic: The specific characteristics of altered cardiovascular development and function vary to some degree among taxonomic groups of vertebrates.
This AOP is applicable to:
- All teleost and non-teleost fishes that have been investigated as embryos so far (Buckler et al 2015; Doering et al 2013; Elonen et al 1998; Johnson et al 1998; Park et al 2014; Tillitt et al 2016; Toomey et al 2001; Walker et al 1991; Yamauchi et al 2006; Zabel et al 1995).
- All birds (Canga et al 1993; Cohen-Barnhouse et al 2011; Fujisawa et al 2014; Heid et al 2001; Ivnitski et al 2001; Walker & Catron 2000). However, some details of the AOP might be different in birds as cyclooxygenase-2 (COX-2) is believed to be up-regulated through non-genomic mechanisms in these taxa based on investigations in chicken (Gallus gallus) (Fujisawa et al 2014).
- Amphibians and reptiles have insufficient mechanistic and early life stage mortality information to demonstrate applicability at this time. However, amphibians and reptiles express AhRs that are activated by agonists in a manner consistent with other vertebrates and express AhRs during embryonic development (Lavine et al 2005; Shoots et al 2015; Ohi et al 2003; Oka et al 2016). However, altered cardiovascular development and function and early life stage mortality have not been observed at any investigated concentration of DLC in amphibians studied to date (Jung et al 1997). This tolerance is believed to result from AhRs of amphibians having very low affinity for agonists (Lavine et al 2005; Shoots et al 2015). Therefore, it is acknowledged that this AOP is likely to be applicable to reptiles. However, it might not be applicable to amphibians due to their extreme tolerance to activation of the AhR.
- Cartilaginous fishes (Chondrichthyes) have insufficient mechanistic and early life stage mortality information to demonstrate applicability at this time. However, sharks and rays are known to express AhRs that are structurally comparable to AhRs of teleost fishes (Hahn 2002). Sharks and rays have also been shown to respond to exposure to agonists of the AhR through responses that are comparable to teleost fishes, specifically through induction of CYP1A (Hahn et al 1998). Therefore, it is acknowledged that this AOP is likely to be applicable to Chondrichthyes.
This AOP is not applicable to:
- Mammals because the cause of mortality of the young is primarily a result of wasting syndrome and not necessarily altered cardiovascular development and function (Kopf & Walker 2009). Further, studies of CYP1A1 and CYP1A2 null mice (Mus musculus) demonstrate that wasting syndrome and mortality are mediated by CYP1A1 in mammals (Uno et al 2004).
- Invertebrates because AhRs of invertebrates have less diverse functionalities relative to vertebrates, AhRs of most invertebrates likely do not bind agonists that represent anthropogenic pollutants, and no AhR-mediated, critical adverse effects are known in invertebrates as a result of exposure to AhR agonists (Hahn 2002; Hahn et al 1994).
- Jawless fishes, such as lamprey (Petromyzontiformes) and hagfish (Myxiniformes), because of a lack of measurable AhR-mediated responses (Hahn et al 1998). Although additional information is necessary for this taxa, it is currently acknowledged that this AOP is likely not applicable to jawless fishes.

Essentiality of the key events:
Support for essentiality for key events in the AOP was provided by a series of knockdown and targeted agonist and antagonist experiments. These investigations were conducted mainly with zebrafish as the model species and TCDD as the model agonist of the AhR.
Rationale for essentiality calls:
- AhR, activation: [Strong] Knockdown of AhR prevents TCDD induced alteration in cardiovascular development and function (Clark et al 2010; Hanno et al 2010; Karchner et al 1999; Prasch et al 2003; Van Tiem & Di Giulio 2011).
- AhR/ARNT, dimerization: [Strong] Knockdown of ARNT prevents TCDD induced alteration in cardiovascular development and function (Antkiewicz et al 2006; Prasch et al 2004). Depletion of ARNT lessens or prevents TCDD induced alteration in cardiovascular development and function (Prasch et al 2004).
- COX-2, increase: [Strong] Knockdown of COX-2 and selective antagonists of COX-2 prevent TCDD induced alteration in cardiovascular development and function (Dong et al 2010; Teraoka et al 2008; 2014). COX-2 inducers that are not agonists of the AhR cause altered cardiovascular development and function that is consistent with activation of the AhR (Huang et al 2007). Knockdown of and selective antagonists of thromboxane A synthase 1 (CYP5A), which is down-stream of COX-2 in the prostaglandin synthesis pathway, prevents TCDD induced alteration in cardiovascular development and function (Teraoka et al 2008). Exposure to the substrate for COX-2, arachidonic acid, causes an up-regulation in COX-2 and altered cardiovascular development and function that is consistent with exposure to TCDD (Dong et al 2010).
- Cardiovascular development and function, altered: [Strong] Isosmotic rearing solution prevents yolk sac edema, but has no effect on TCDD induced alteration in cardiovascular development and function or mortality (Hill et al 2004). This indicates that mortality is not caused by yolk sac edema. Knockdown of cytochrome P450 1A (CYP1A) or injection with antioxidants decreases oxidative stress but has no effect on TCDD induced alteration in cardiovascular development and function or mortality (Carney et al 2004; Scott et al 2011). This is suggestive that mortality is not caused by oxidative stress. Exposure to agonists of the AhR post-heart development lessens or prevents alteration in cardiovascular development, decreased blood flow, and cardiac failure (Carney et al 2004; Lanham et al 2012). Exposure to agonists of the AhR post-heart development dramatically reduces mortality (Carney et al 2004; Lanham et al 2012). This suggests that mortality is caused by circulatory failure as a result of cardiovascular teratogenenesis. Concentrations of DLCs tested in amphibians studied to date were not sufficient to cause altered cardiovascular development or function and no increase in mortality was observed (Jung et al 1997).

Weight of evidence:
Biological Plausibility:
- In general, the biological plausibility and coherence linking activation of the AhR through early life stage mortality from COX-2 induced alteration in cardiovascular development and function is strong.
- The AhR is known to have critical roles in development of the heart and therefore dysregulation of these roles would be expected to result in altered cardiac development.
- The prostaglandin synthesis pathway, of which COX-2 is a rate limiting step, is known to have roles in development of the heart (Delgado et al 2004; Gullestad & Aukrust 2005; Hocherl et al 2002; Huang et al 2007; Wong et al 1998; Dong et al 2010; Huang et al 2007; Teraoka et al 2008; 2014).
- A properly functioning circulatory system is widely acknowledged to be crucial for survival of vertebrates (Kardong 2006). General dysfunction of the heart or associated vasculature is widely documented to have the potential to result in mortality through cardiac failure, regardless of the mechanism of dysfunction.
Concordance of dose-response relationships:
- There is significant evidence showing concordance of dose-response for incidence and severity of alteration in cardiovascular development and function and subsequently mortality across at least 16 different species of fish (Buckler et al 2015; Elonen et al 1998; Huang et al 2012; Johnson et al 1998; Park et al 2014; Tillitt et al 2016; Toomey et al 2001; Walker et al 1991; Yamauchi et al 2006; Zabel et al 1995) and 8 different species of birds (Cohen-Barnhouse et al 2011; Brunstrom 1990; Brunstrom & Andersson 1988; Hoffman et al 1996; 1998; Powell et al 1998) for several PCDDs, PCDFs, planar PCBs, and PAHs. Concordance of dose-response has not been observed in amphibians studied to date because no elevated mortality or altered cardiovascular development and function was observed at any tested concentration of agonist (Jung et al 1997).
- Less is known regarding concordance of dose-response relationships for COX-2. In Japanese medaka (Oryzias latipes), abundance of transcript of COX-2 is significantly greater than controls at concentrations of TCDD of 0.2 ppb and greater (Dong et al 2010). Likewise, incidence of cardiovascular development and heart area were both significantly different than controls at concentrations of TCDD of 0.2 ppb and greater (Dong et al 2010).
Temporal concordance among the key events and adverse effect:
- Alterations in cardiovascular development or function is first observable in zebrafish around 48 hours post fertilization (hpf), while mortality does not begin to occur until around 86 hpf (Goldstone & Stegeman 2006).
- AhR transcript and protein is first detectable in zebrafish around 24 hpf (Tanguay et al 1999).
- COX-2 transcript is first detectable in zebrafish around 6 hpf (Teraoka et al 2008). Expression of COX-2 was investigated in zebrafish exposed to TCDD at 55 and 72 hpf (Teraoka et al 2014). At 55 hpf there was a trend towards up-regulation of COX-2 (~ 1.5-fold), while at 72 hpf there was a significant up-regulation of COX-2 (~ 4.5-fold) (Teraoka et al 2014).
- Therefore, there is a general temporal concordance in this AOP.
- However, there is some uncertainty in the early manifestations of altered cardiovascular development and up-regulation of COX-2. It is possible that the first manifestations of altered cardiovascular development result from mechanisms other than COX-2. For example, sex determining region Y-box-9b (Sox9b) is first expressed in zebrafish at around 24 hpf and has been known to cause some altered cardiovascular phenotypes (Hofsteen et al 2013; Li et al 2002). However, no studies have yet investigated temporal concordance of regulation of Sox9b by the AhR prior to 72 hpf (Hofsteen et al 2013). It is also possible that temporal concordance of early increases in COX-2 is obscured by the relatively little fold-changes observed for COX-2. Additional investigations into up-regulation of COX-2 by activation of the AhR across developmental stages is warranted.
Consistency:
- There are no known AhR-mediated effects that occur at concentrations below those that cause alteration in cardiovascular development and function that result in early life stage mortality in fishes, amphibians, reptiles, or birds.
- There are no studies in which COX-2 and altered cardiovascular development or function were co-investigated in which altered cardiovascular development or function occurred without an up-regulation in COX-2.
- In TCDD exposure groups, some individuals do not manifest alterations in cardiovascular development or function (Dong et al 2010). TCDD exposed individuals of Japanese medaka that did not manifest alterations in cardiovascular development or function had expression of COX-2 that was not statistically different than controls, while individuals that did manifest alterations in cardiovascular development or function had increased expression of COX-2 (Dong et al 2010).
- There is also consistency in the TCDD-induced alterations in cardiovascular phenotype between distantly related oviparous taxa, namely fish and birds (Teraoka et al 2008; Fujisawa et al 2014). Likewise, COX-2 is known to be up-regulated in both these taxa (Teraoka et al 2008; Fujisawa et al 2014). Cardiovascular development and function and COX-2 have not been investigated in amphibians or reptiles.
Uncertainties, inconsistencies, and data gaps:
- There are several other pathways by which activation of the AhR could result in altered cardiovascular development and function in developing embryos. These include, but are not limited to, down-regulation in Sox9b, BMP-4, and genes in the cell cycle gene cluster (Hofsteen et al 2013; Jonsson et al 2007), oxidative stress (Goldstone & Stegeman 2008), and AhR cross-talk with hypoxia inducible factor 1α (HIF1α) causing reduced transcription of vascular endothelial growth factor (VEGF) (AOP 150).
- Investigations of knockdown and null strains for Sox9b in zebrafish do not result in the complete phenotype of altered cardiovascular development recorded in embryos following exposure to planar aromatic hydrocarbons (Hofsteen et al 2013). Specifically, knockdown or knockout of Sox9b is associated with mild pericardial edema, unlooping, loss of proepicardium, and failure to form epicardium and endocardial cushions, but does not result in typical TCDD-mediated effects of a compacted ventricle or an elongated string-like atrium (Hofsteen et al 2013). Altered cardiovascular development as a result of complete knockout of Sox9b is not severe enough to cause complete cardiac failure and early life stage mortality in zebrafish (Hofsteen et al 2013). Injection of TCDD exposed embryos with Sox9b mRNA was able to prevent the Sox9b phenotype of cardiovascular development, however it did not prevent altered cardiovascular development altogether (Hofsteen et al 2013).Considering, TCDD is only able to decrease expression of Sox9b in the heart by up to about 50% and complete knockout of Sox9b expression is not lethal suggests that Sox9b is not essential to TCDD-mediated alteration in cardiovascular development and function (Hofsteen et al 2013).
- Oxidative stress as a result of induction in CYP1A has commonly been proposed as the mechanism of altered cardiovascular development and function and CYP1A follows dose- and temporal concordance with mortality across numerous investigations in fishes and birds (Goldstone & Stegeman 2008). Early studies of CYP1A knockdown in zebrafish demonstrated protection against alteration in cardiovascular development and function induced by exposure to TCDD (Teraoka et al 2003). However, more recent investigations have observed no protection (Carney et al 2006). This inconsistency has been proposed to result from the earlier studies only recording alteration in cardiovascular development and function at early stages when adverse effects are difficult to accurately observe (Carney et al 2006). In birds, COX-2 inhibitors have no effect on expression of CYP1A but protect against TCDD induced alteration in cardiovascular development and function suggesting that CYP1A is not involved in toxicities (Fujisawa et al 2014).
- For cross-species and cross-taxa extrapolation, there is uncertainty in whether COX-2 is up-regulated by AhR through genomic or non-genomic mechanisms. Specifically, there is no detailed analysis regarding how widespread COX-2 genes which contain DREs in the promoter region are among species and among taxa and whether non-genomic or genomic mechanisms of up-regulation in COX-2 are more ubiquitous.
- All mechanistic investigations into mechanisms of AhR-mediated alteration in cardiovascular development and function have been conducted in zebrafish, Japanese medaka, and chicken. Therefore, no mechanistic information is available to conclude cross-species extrapolation outside of a shared phenotype of altered cardiovascular development and function. There is no information about AhR-mediated alteration in cardiovascular development or function or up-regulation of COX-2 in early fishes (Petromyzontiformes; Myxiniformes; Chondrichthyes), amphibians, or reptiles.
- Despite these uncertainties, the strong, quantitative link between activation of the AhR and early life stage mortality means that elucidating the precise series of key events is less critical. Therefore, the evidence suggesting COX-2 as a primary mechanism might be all that is necessary, although multiple mechanisms acting together is the most likely true mechanism.

Quantitative considerations:
- The majority of the quantitative understanding and the strongest quantitative understanding is for the indirect relationship between activation of the AhR and early life stage mortality.
- There is a strong quantitative understanding between quantitative structure-activity relationship (QSAR) or binding affinity for the AhR and potency among PCDDs, PCDFs, and planar PCBs (Van den Berg et al 1998; 2006). Specifically, these studies have demonstrated that congeners with greater binding affinity have greater potency (Van den Berg et al 1998; 2006). This has partially contributed to the successful development of the toxic equivalency factor (TEF) methodology in risk assessment (Van den Berg et al 1998; 2006).
- There is also a strong quantitative understanding of differences in binding affinity of the AhR among species of birds and differences in sensitivity to early life stage mortality (Karchner et al 2006; Farmahin et al 2012; 2013; Manning et al 2013). Specifically, these studies demonstrate that species of birds with AhRs with greater affinity for DLCs have greater sensitivity than species with AhRs with lesser affinity for DLCs (Karchner et al 2006). These differences in sensitivity range by more than 40-fold for TCDD (Cohen-Barnhouse et al 2011). However, a quantitative understanding between differences in binding affinity of the AhR among species and differences in sensitivity to early life stage mortality is not yet available for other taxa (Doering et al 2013).
- There is some quantitative understanding between up-regulation of COX-2 and incidence of and severity of cardiac deformities for medakafish exposed to TCDD (Dong et al 2010). This quantitative understanding includes a strong linear relationship (R2 = 0.88) between abundance of COX-2 transcript and heart area (Dong et al 2010). However, this information is not available with regards to multiple investigations, species, taxonomic groups, or chemicals.
- There is strong quantitative understanding between incidence of and severity of cardiovascular deformities and mortality. However, numerous different cardiovascular endpoints are investigated among studies making side-by-side comparisons difficult.

Potential applications:
There are great differences in sensitivity to agonists of the AhR among species and among taxa and great differences in potency among agonists of the AhR. Therefore, this AOP has utility towards the mechanistic understanding of adverse effects of agonists of the AhR with regard to cross-chemical, cross-species, and cross-taxa extrapolations. This utility has led to the development of a qAOP that has demonstrated utility in guiding more objective ecological risk assessments of native species to agonists of the AhR, particularly assessments of threatened or endangered species that often cannot be investigated in laboratory toxicity testing (Doering et al 2018).

References:
Abnet, C.C.; Tanguay, R.L.; Heideman, W.; Peterson, R.E. 1999. Transactivation activity of human, zebrafish, and rainbow trout aryl hydrocarbon receptors expressed in COS-7 cells: Greater insight into species differences in toxic potency of polychlorinated dibenzo-p-dioxin, dibenzofuran, and biphenyl congeners. Toxicol. Appl. Pharmacol. 159, 41-51.
Antkiewicz, D.S.; Burns, C.G.; Carney, S.A.; Peterson, R.E.; Heideman, W. 2005. Heart malformation is an early response to TCDD in embryonic zebrafish. Toxicol. Sci. 84, 368-377.
Bak, S.M.; Lida, M.; Hirano, M.; Iwata, H.; Kim, E.Y. 2013. Potencies of red seabream AHR1- and AHR2-mediated transactivation by dioxins: implications of both AHRs in dioxin toxicity. Environ. Sci. Technol. 47 (6), 2877-2885.
Belair, C.D.; Peterson, R.E.; Heideman, W. (2001). Disruption of erythropoiesis by dioxin in the zebrafish. Dev. Dyn. 222 (4), 581-594.
Billiard, S.M.; Hahn, M.E.; Franks, D.G.; Peterson, R.E.; Bols, N.C.; Hodson, P.V. (2002). Binding of polycyclic aromatic hydrocarbons (PAHs) to teleost aryl hydrocarbon receptors (AHRs). Comp. Biochem. Physiol. B. Biochem. Mol. Biol. 133 (1), 55-68.
Brunstrom, B. (1990). Mono-ortho-chlorinated chlorobiphenyls: toxicity and induction of 7-ethoxyresorufin O-deethylase (EROD) activity in chick embryos. Arch. Toxicol. 64, 188-192.
Brunstrom, B.; Andersson, L. (1988). Toxicity and 7-ethoxyresorufin O-deethylase-inducing potency of coplanar polychlorinated biphenyls (PCBs) in chick embryos. Arch. Toxicol. 62, 263-266.
Buckler J.; Candrl, J.S.; McKee, M.J.; Papoulias, D.M.; Tillitt, D.E.; Galat, D.L. Sensitivity of shovelnose sturgeon (Scaphirhynchus platorynchus) and pallid sturgeon (S. albus) early life stages to PCB-126 and 2,3,7,8-TCDD exposure. Enviro. Toxicol. Chem. 2015, 34(6), 1417-1424.
Canga, L., Paroli, L., Blanck, T. J., Silver, R. B., and Rifkind, A. B. (1993). 2,3,7,8-Tetrachlorodibenzo-p-dioxin increases cardiac myocyte intracellular calcium and progressively impairs ventricular contractile responses to isoproterenol and to calcium in chick embryo hearts. Mol. Pharmacol. 44, 1142–1151.
Carney, S.A.; Peterson, R.E.; Heideman, W. 2004. 2,3,7,8-tetrachlorodibenzo-p-dioxin activation of aryl hydrocarbon receptors/aryl hydrocarbon receptor nuclear translocator pathway causes developmental toxicity through a CYP1A-independent mechanism in zebrafish. Mol. Pharmacol. 66 (2), 512-521.
Carney, S.A.; Prasch, A.L.; Heideman, W.; Peterson, R.E. 2006. Understanding dioxin developmental toxicity using the zebrafish model. Birth Defects Research. A. 76, 7-18.
Chen, G.; Bunce, N.J. (2003). Polybrominated diphenyl ethers as Ah receptor agonists and antagonists. Toxicol. Sci. 76 (2), 310-320.
Clark, B.W.; Matson, C.W.; Jung, D.; Di Giulio, R.T. 2010. AHR2 mediates cardiac teratogenesis of polycyclic aromatic hydrocarbons and PCB-126 in Atlantic killifish (Fundulus heteroclitus). Aquat. Toxicol. 99, 232-240.
Cohen-Barnhouse, A.M.; Zwiernik, M.J.; Link, J.E.; Fitzgerald, S.D.; Kennedy, S.W.; Herve, J.C.; Giesy, J.P.; Wiseman, S.; Yang, Y.; Jones, P.D.; Yi, W.; Collins, B.; Newsted, J.L.; Kay, D.; Bursian, S.J. 2011. Sensitivity of Japanese quail (Coturnix japonica), common pheasant (Phasianus colchicus), and white leghorn chicken (Gallus gallus domesticus) embryos to in ovo exposure to TCDD, PeCDF, and TCDF. Toxicol. Sci. 119, 93-102.
Cook, P.M.; Robbins, J.A.; Endicott, D.D.; Lodge, K.B.; Guiney, P.D.; Walker, M.K.; Zabel, E.W.; Peterson, R.E. 2003. Effects of aryl hydrocarbon receptor-mediated early life stage toxicity on lake trout populations in Lake Ontario during the 20th century. Enviro. Sci. Technol. 37 (17), 3864-3877.
Degner, S.C.; Kemp, M.Q.; Hockings, J.K.; Romagnolo, D.F. (2007). Cyclooxygenase-2 promoter activation by the aromatic hydrocarbon receptor in breast cancer MCF-7 cells: Repressive effects of conjugated linoleic acid. Nutri. Canc. 56 (2), 248-257.
Denison, M.S.; Heath-Pagliuso, S. The Ah receptor: a regulator of the biochemical and toxicological actions of structurally diverse chemicals. Bull. Environ. Contam. Toxicol. 1998, 61 (5), 557-568.
Doering, J.A.; Giesy, J.P.; Wiseman, S.; Hecker, M. Predicting the sensitivity of fishes to dioxin-like compounds: possible role of the aryl hydrocarbon receptor (AhR) ligand binding domain. Environ. Sci. Pollut. Res. Int. 2013, 20(3), 1219-1224.
Doering, J.A.; Wiseman, S; Beitel, S.C.; Giesy, J.P.; Hecker, M. 2014. Identification and expression of aryl hydrocarbon receptors (AhR1 and AhR2) provide insight in an evolutionary context regarding sensitivity of white sturgeon (Acipenser transmontanus) to dioxin-like compounds. Aquat. Toxicol. 150, 27-35.
Doering, J.A.; Wiseman, S.; Giesy, J.P.; Hecjer, M. 2018. A cross-species quantitative adverse outcome pathway for activation of the aryl hydrocarbon receptor leading to early life stage mortality in birds and fishes. Environ. Sci. Technol. 52 (13), 7524-7533.
Dong, W.; Matsumura, F.; Kullman, S.W. (2010). TCDD induced pericardial edema and relative COX-2 expression in medaka (Oryzias latipes) embryos. Toxicol. Sci. 118 (1), 213-223.
Duncan, D.M.; Burgess, E.A.; Duncan, I. 1998. Control of distal antennal identity and tarsal development in Drosophila by spineless-aristapedia, a homolog of the mammalian dioxin receptor. Genes Dev. 12, 1290-1303.
Elonen, G.E.; Spehar, R.L.; Holcombe, G.W.; Johnson, R.D.; Fernandez, J.D.; Erickson, R.J.; Tietge, J.E.; Cook, P.M. Comparative toxicity of 2,3,7,8-tetrachlorodibenzo-p-dioxin to seven freshwater fish species during early life-stage development. Enviro. Toxico. Chem. 1998, 17, 472-483.
Emmons, R.B.; Duncan, D.; Estes, P.A.; Kiefel, P.; Mosher, J.T.; Sonnenfeld, M.; Ward, M.P.; Duncan, I.; Crews, S.T. 1999. The spineless-aristapedia and tango bHLH-PAS proteins interact to control antennal and tarsal development in Drosophila. Development. 126, 3937-3945.
Farmahin, R.; Crump, D.; O’Brien, J.M.; Jones, S.P.; Kennedy, S.W. (2016). Time-dependent transcriptomic and biochemical responses of 6-formylindolo[3,2-b]carbazole (FICZ) and 2,3,7,8-tetrachlorodibenzo-p-dioxin (TCDD) are explained by AHR activation time. Biochem. Pharmacol. 115 (1), 134-143.
Farmahin, R.; Manning, G.E.; Crump, D.; Wu, D.; Mundy, L.J.; Jones, S.P.; Hahn, M.E.; Karchner, S.I.; Giesy, J.P.; Bursian, S.J.; Zwiernik, M.J.; Fredricks, T.B.; Kennedy, S.W. 2013. Amino acid sequence of the ligand-binding domain of the aryl hydrocarbon receptor 1 predicts sensitivity of wild birds to effects of dioxin-like compounds. Toxicol. Sci. 131 (1), 139-152.
Farmahin, R.; Wu, D.; Crump, D.; Herve, J.C.; Jones, S.P.; Hahn, M.E.; Karchner, S.I.; Giesy, J.P.; Bursian, S.J.; Zwiernik, M.J.; Kennedy, S.W. 2012. Sequence and in vitro function of chicken, ring-necked pheasant, and Japanese quail AHR1 predict in vivo sensitivity to dioxins. Enviro. Sci. Toxicol. 46 (5), 2967-2975.
Fujisaw, N.; Nakayama, S.M.M.; Ikenaka, Y.; Ishizuka, M. 2014. TCDD-induced chick cardiotoxicity is abolished by a selective cyclooxygenase-2 (COX-2) inhibitor NS398. Arch. Toxicol. 88, 1739-1748.
Giesy, J.P.; Jones, P.D.; Kannan, K.; Newstead, J.L.; Tillitt, D.E.; Williams, L.L. Effects of chronic dietary exposure to environmentally relevant concentrations to 2,3,7,8-tetrachlorodibenzo-p-dioxin on survival, growth, reproduction and biochemical responses of female rainbow trout (Oncorhynchus mykiss). Aquat. Toxicol. 2002, 59 (1-2), 35-53.
Goldstone, H.M.; Stegeman, J.J. 2008. Molecular mechanisms of 2,3,7,8-tetrachlorodibenzo-p-dioxin cardiovascular embryotoxicity. Drug. Metab. Rev. 38 (1), 261-289.
Hahn, M.E. 2002. Aryl hydrocarbon receptors: diversity and evolution. Chemico-Biol. Interact. 141, 131-160.
Hahn, M.E.; Karchner, S.I.; Evans, B.R.; Franks, D.G.; Merson, R.R.; Lapseritis, J.M. 2006. Unexpected diversity of aryl hydrocarbon receptors in non-mammalian vertebrates: Insights from comparative genomics. J. Exp. Zool. A. Comp. Exp. Biol. 305, 693-706.
Hahn, M.E.; Poland, A.; Glover, E.; Stegeman, J.J. 1994. Photoaffinity labeling of the Ah receptor: phylogenetic survey of diverse vertebrate and invertebrate species. Arch. Biochem. Biophys. 310, 218-228.
Hahn, M.E.; Woodlin, B.R.; Stegeman, J.J.; Tillitt, D.E. 1998. Aryl hydrocarbon receptor function in early vertebrates: Inducibility of cytochrome P450 1A in agnathan and elasmobranch fish. Comp. Biochem. Physiol. C. 120, 67-75.
Hansson, M.C.; Hahn, M.E. 2008. Functional properties of the four Atlantic salmon (Salmo salar) aryl hydrocarbon receptor type 2 (AHR2) isoforms. Aquat. Toxicol. 86, 121-130.
Hansson, M.C.; Wittzell, H.; Persson, K.; von Schantz, T. 2004. Unprecedented genomic diversity of AhR1 and AhR2 genes in Atlantic salmon (Salmo salar L.). Aquat. Toxicol. 68 (3), 219-232.
Heid, S. E., Walker, M. K., and Swanson, H. I. (2001). Correlation of cardiotoxicity mediated by halogenated aromatic hydrocarbons to aryl hydrocarbon receptor activation. Toxicol. Sci. 61, 187–196.
Hengstler, J.G.; Van der Burg, B.; Steinberg, P.; Oesch, F. Interspecies differences in cancer susceptibility and toxicity. Drug. Metab. Rev. 1999, 31, 917-970.
Hill, A.J.; Bello, S.M.; Prasch, A.L.; Peterson, R.E.; Heideman, W. (2004). Water permeability and TCDD-induced edema in zebrafish early-life stages. Toxicol. Sci. 100, 486-494.
Hoffman, D.J., Rice, C.P., Kubiak, T.J., 1996. PCBs and dioxins in birds. In: Beyer, W.N.,
Heinz, G.H., Redmon-Norwood, A.W. (Eds.), Environmental Contaminants in Wildlife:
Interpreting Tissue Concentrations. CRC Press, pp. 165–207.
Hoffman, D.J., Melancon, M.J., Klein, P.N., Eisemann, J.D., Spann, J.W., 1998. Comparative
developmental toxicity of planar polychlorinated biphenyl congeners in chickens,
American kestrels, and common terns. Environ. Toxicol. Chem. 17, 747–757.
Hofsteen, P.; Plavicki, J.; Johnson, S.D.; Peterson, R.E.; Heideman, W. Sox9b is required for epicardium formation and plays a role in TCDD-induced heart malformation in zebrafish. Molec. Pharmacol. 2013, 84, 353-360.
Huang, C.C.; Chen, P.C.; Huang, C.W.; Yu, J. (2007). Aristolochic acid induces heart failure in zebrafish embryos that is mediated by inflammation. Toxicol. Sci. 100, 486-494.
Huang, L.; Wang, C.; Zhang, Y.; Li, J.; Zhong, Y.; Zhou, Y.; Chen, Y.; Zuo, Z. (2012). Benzo[a]pyrene exposure influences the cardiac development and the expression of cardiovascular relative genes in zebrafish (Daniorerio) embryos. Chemosphere. 87 (4), 369-375.
Ivnitski, I., Elmaoued, R., and Walker, M. K. (2001). 2,3,7,8-Tetrachlorodibenzo-p-dioxin (TCDD) inhibition of coronary development is preceded by a decrease in myocyte proliferation and an increase in cardiac apoptosis. Teratology 64, 201–212.
Johnson, R.D.; Tietge, J.E.; Jensen, K.M.; Fernandez, J.D.; Linnum, A.L.; Lothenbach, D.B.; Holcombe, G.W.; Cook, P.M.; Christ, S.A.; Lattier, D.L.; Gordon, D.A. Toxicity of 2,3,7,8-tetrachlorodibenzo-p-dioxin to early life stage brooke trout (Salvelinus fontinalis) following parental dietary exposure. Enviro. Toxicol. Chem. 1998, 17 (12), 2408-2421.
Jonsson, M.E.; Jenny, M.J.; Woodin, B.R.; Hahn, M.E.; Stegeman, J.J. (2007). Role of AHR2 in the expression of novel cytochrome P450 1 family genes, cell cycle genes, and morphological defects in developing zebra fish exposed to 3,3’,4,4’,5-pentachlorobiphenyl or 2,3,7,8-tetrachlorodibenzo-p-dioxin. Toxicol. Sci. 100 (1), 180-193.
Jonsson, M.E.; Kubota, A.; Timme-Laragy, A.R.; Woodin, B.; Stegeman, J.J. (2012). Ahr2-dependence of PCB126 effects on the swim bladder in relation to expression of CYP1 and cox-2 genes in developing zebrafish. Toxicol. Appl. Pharmacol. 265 (2), 166-174.
Jung, R.E.; Walker, M.K. (1997). Effects of 2,3,7,8-tetrachlorodibenzo-p-dioxin (TCDD) on development of anuran amphibians. Enviro. Toxicol. Chem. 16 (2), 230-240.
Karchner, S.I.; Franks, D.G.; Kennedy, S.W.; Hahn, M.E. 2006. The molecular basis for differential dioxin sensitivity in birds: Role of the aryl hydrocarbon receptor. Proc. Natl. Acad. Sci. USA. 103, 6252-6257.
Karchner, S.I.; Powell, W.H.; Hahn, M.E. 1999. Identification and functional characterization of two highly divergent aryl hydrocarbon receptors (AHR1 and AHR2) in the Teleost Fundulus heteroclitus. Evidence for a novel subfamily of ligand-binding basic helix loop helix-Per-ARNT-Sim (bHLH-PAS) factors. J. Biol. Chem. 274, 33814-33824.
Kardong, K.V. (2006). Vertebrates: comparative anatomy, function, evolution. McGraw-Hill Higher Eduction. Boston, USA.
Kleeman, J.M.; Olson, J.R.; Peterson, R.E. Species differences in 2,3,7,8-tetrachlorodibenzo-p-dioxin toxicity and biotransformation in fish. Fundam. Appl. Toxicol. 1988, 10(2), 206-213.
Kopf, P.G.; Walker, M.K. (2009). Overview of developmental heart defects by dioxins, PCBs, and pesticides. J. Environ. Sci. Health C. Environ. Carcinog. Ecotoxicol. Rev. 27 94), 276-285.
Korkalainen, M.; Tuomisto, J.; Pohjanvirta, R. The AH receptor of the most dioxin-sensitive specie, guinea pig, is highly homologous to the human AH receptor. Biochem. Biophys. Res. Commun. 2001, 285, 1121-1129.
Lahvis, G.P.; Bradfield, C.A. 1998. Ahr null alleles: distinctive or different? Biochem. Pharmacol. 56, 781-787.
Lavine, J.A.; Rowatt, A.J.; Klimova, T.; Whitington, A.J.; Dengler, E.; Beck, C.; Powell, W.H. 2005. Aryl hydrocarbon receptors in the frog Xenopus laevis: two AhR1 paralogs exhibit low affinity for 2,3,7,8-tetrachlorodibenzo-p-dioxin (TCDD). Toxicol. Sci. 88 (1), 60-72.
Lanham, K.A.; Peterson, R.E.; Heideman, W. (2012). Sensitivity to dioxin decreases as zebrafish mature. Toxicol. Sci. 127 (2), 360-370.
Li, M.; Zhao, C.; Wang, Y.; Zhao, Z.; Meng, A. (2002). Zebrafish sox9b is an early neural crest marker. Dev. Genes Evol. 212, 203-206.
Manning G.E.; Farmahin, R.; Crump, D.; Jones, S.P.; Klein, J.; Konstantinov, A.; Potter, D.; Kennedy, S.W. 2012. A luciferase reporter gene assay and aryl hydrocarbon receptor 1 genotype predict the LD50 of polychlorinated biphenyls in avian species. Toxicol. Appl. Pharm. 263, 390-401.
Murk, A.J.; Legler, J.; Denison, M.S.; Giesy, J.P.; Van De Guchte, C.; Brouwer, A. (1996). Chemical-activated luciferase gene expression (CALUX): A novel in vitro bioassay for Ah receptor active compounds in sediments and pore water. Toxicol. Sci. 33 (1), 149-160.
Nacci, D.E. Champlin, D.; Jayaraman, S. (2010). Adaptation of the estuarine fish Fundulus heteroclitus (Atlantic killifish) to polychlorinated biphenyls (PCBs). Estuaries and Coasts. 33 (4), 853-864.
Ohi, H.; Fujita, Y.; Miyao, M.; Saguchi, K.; Murayama, N.; Higuchi, S. 2003. Molecular cloning and expression analysis of the aryl hydrocarbon receptor of Xenopus laevis. Biochem. Biophysic. Res. Comm. 307 (3), 595-599.
Okey, A.B. An aryl hydrocarbon receptor odyssey to the shores of toxicology: the Deichmann Lecture, International Congress of Toxicology-XI. Toxicol. Sci. 2007, 98, 5-38.
Park, Y.J.; Lee, M.J.; Kim, H.R.; Chung, K.H.; Oh, S.M. Developmental toxicity of 2,3,7,8-tetrachlorodibenzo-p-dioxin in artificially fertilized crucian carp (Carassius auratus) embryo. Sci. Totl. Enviro. 2014, 491-492, 271-278.
Pongratz, I.; Mason, G.G.; Poellinger, L. Dual roles of the 90-kDa heat shock protein hsp90 in modulating functional activities of the dioxin receptor. Evidence that the dioxin receptor functionally belongs to a subclass of nuclear receptors which require hsp90 both for ligand binding activity and repression of intrinsic DNA binding activity. J. Biol. Chem. 1992, 267 (19), 13728-13734.
Powell, D.C., Aulerich, R.J., Meadows, J.C., Tillitt, D.E., Kelly, M.E., Stromborg, K.L.,
Melancon, M.J., Fitzgerald, S.D., Bursian, S.J., 1998. Effects of 3,3′,4,4′,5-
pentachlorobiphenyl and 2,3,7,8-tetrachlorodibenzo-p-dioxin injected into the
yolks of double-crested cormorant (Phalacrocorax auritus) eggs prior to incubation.
Environ. Toxicol. Chem. 17, 2035–2040.
Prasch, A.L.; Teraoka, H.; Carney, S.A.; Dong, W.; Hiraga, T.; Stegeman, J.J.; Heideman, W.; Peterson, R.E. 2003. Toxicol. Sci. Aryl hydrocarbon receptor 2 mediated 2,3,7,8-tetrachlorodibenzo-p-dioxin developmental toxicity in zebrafish. 76 (1), 138-150.
Scott, J.A.; Incardona, J.P.; Pelkki, K.; Shepardson, S.; Hodson, P.V. (2011). AhR2-mediated, CYP1A-independent cardiovascular toxicity in zebrafish (Danio rerio) embryos exposed to retene. Aquat. Toxicol. 101 (1), 165-174.
Shoots, J.; Fraccalvieri, D.; Franks, D.G.; Denison, M.S.; Hahn, M.E.; Bonati, L.; Powell, W.H. 2015. An aryl hydrocarbon receptor from the salamander Ambystoma mexicanum exhibits low sensitivity to 2,3,7,8-tetrachlorodibenzo-p-dioxin. Enviro. Sci. Technol. 49, 6993-7001.
Spitsbergen, J.M.; Kleeman, J.M.; Peterson, R.E. 2,3,7,8-tetrachlorodibenzo-p-dioxin toxicity in yellow perch (Perca flavescens). J. Toxicol. Environ. Health. 1988, 23, 359-383.
Spitsbergen, J.M.; Kleeman, J.M.; Peterson, R.E. Morphologic lesions and acute toxicity in rainbow trout (Salmo gairdneri) treated with 2,3,7,8-tetrachlorodibenzo-p-dioxin. J. Toxicol. Environ. Health. 1988, 23, 333-358.
Spitsbergen, J.M.; Schat, K.A.; Kleeman, J.M.; Peterson, R.E. Interactions of 2,3,7,8-tetrachlorodibenzo-p-dioxin (TCDD) with immune responses of rainbow trout. Vet. Immunol. Immunopathol. 1986, 12(1-4), 263-280.
Tanguay, R.L.; Abnet, C.C.; Heideman, W. Peterson, R.E. (1999). Cloning and characterization of the zebrafish (Danio rerio) aryl hydrocarbon receptor1. Biochimica et Biophysica Act 1444, 35-48.
Teraoka, H.; Dong, W.; Tsujimoto, Y.; Iwasa, H.; Endoh, D.; Ueno, N.; Stegeman, J.J.; Peterson, R.E.; Hiraga, T. (2003). Induction of cytochrome P450 1A is required for circulatory failure and edema by 2,3,7,8-tetrachlorodibenzo-p-dioxin in zebrafish. Biochem. Biophys. Res. Commun. 304, 223-228.
Teraoka, H.; Kubota, A.; Kawai, Y.; Hiraga, T. (2008). Prostanoid signaling mediates circulation failure caused by TCDD in developing zebrafish. Interdis. Studies Environ. Chem. Biol. Resp. Chem. Pollut. 61-80.
Teraoka, H.; Okuno, Y.; Nijoukubo, D.; Yamakoshi, A.; Peterson, R.E.; Stegeman, J.J.; Kitazawa, T.; Hiraga, T.; Kubota, A. (2014). Involvement of COX2-thromboxane pathway in TCDD-induced precardiac edema in developing zebrafish. Aquat. Toxicol. 154, 19-25.
Thackaberry, E.A.; Nunez, B.A.; Ivnitski-Steele, I.D. Friggins, M.; Walker, M.K. (2005). Effect of 2,3,7,8-tetrachlorodibenzo-p-dioxin on murine heart development: Alteration in fetal and postnatal cardiac growth, and postnatal cardiac chronotropy. Toxicol. Sci. 88 (1), 242-249.
Tillitt, D.E.; Buckler, J.A.; Nicks, D.K.; Candrl, J.S.; Claunch, R.A.; Gale, R.W.; Puglis, H.J.; Little, E.E.; Linbo, T.L.; Baker, M. Sensitivity of lake sturgeon (Acipenser fulvescens) early life stages to 2,3,7,8-tetrachlorodibenzo-p-dioxin and 3,3’,4,4’,5-pentachlorobiphenyl. 2015. Enviro. Toxicol. Chem. DOI: 10.1002/etc.3614.
Toomey, B.H.; Bello, S.; Hahn, M.E.; Cantrell, S.; Wright, P.; Tillitt, D.; Di Giulio, R.T. TCDD induces apoptotic cell death and cytochrome P4501A expression in developing Fundulus heteroclitus embryos. Aquat. Toxicol. 2001, 53, 127-138.
Uno, S.; Dalton, T.P.; Sinclair, P.R.; Gorman, N.; Wang, B.; Smith, A.G.; Miller, M.L.; Shertzer, H.G.; Nebert, D.W. (2004). Cyp1a1 (-/-) male mice: protection against high-dose TCDD-induced lethality and wasting syndrome, and resistance to intrahepatocyte lipid accumulation and uroporphyria. Toxicol. Appl. Pharmacol. 196 (3), 410-421.
Van den Berg, M.; Birnbaum, L.; Bosveld, A.T.C.; Brunstrom, B.; Cook, P.; Feeley, M.; Giesy, J.P.; Hanberg, A.; Hasegawa, R.; Kennedy, S.W.; Kubiak, T.; Larsen, J.C.; van Leeuwen, R.X.R.; Liem, A.K.D.; Nolt, C.; Peterson, R.E.; Poellinger, L.; Safe, S.; Schrenk, D.; Tillitt, D.; Tysklind, M.; Younes, M.; Waern, F.; Zacharewski, T. Toxic equivalency factors (TEFs) for PCBs, PCDDs, PECDFs for human and wildlife. Enviro. Hlth. Persp. 1998, 106, 775-792.
Van den Berg, M.; Birnbaum, L.S.; Dension, M.; De Vito, M.; Farland, W.; Feeley, M.; Fiedler, H.; Hakansson, H.; Hanberg, A.; Haws, L.; Rose, M.; Safe, S.; Schrenk, D.; Tohyama, C.; Tritscher, A.; Tuomisto, J.; Tysklind, M.; Walker, N.; Peterson, R.E. 2006. The 2005 World Health Organization reevaluation of human and mammalian toxic equivalency factors for dioxins and dioxin-like compounds. Toxicol. Sci. 93 (2), 223-241.
Van Tiem, L.A.; Di Giulio, R.T. 2011. AHR2 knockdown prevents PAH-mediated cardiac toxicity and XRE- and ARE-associated gene induction in zebrafish (Danio rerio). Toxicol. Appl. Pharmacol. 254 (3), 280-287.
Walker, M.K.; Catron, T.F. (2000). Characterization of cardiotoxicity induced by 2,3,7,8-tetrachlorodibenzo-p-dioxin and related chemicals during early chick embryo development. Toxicol. Appl. Pharmacol. 167 (3), 210-221.
Walker, M.K.; Spitsbergen, J.M.; Olson, J.R.; Peterson, R.E. 2,3,7,8-tetrachlorodibenzo-para-dioxin (TCDD) toxicity during early life stage development of lake trout (Salvelinus namaycush). Canad. J. Fisheries Aqua. Sci. 1991, 48, 875-883.
Waller, C.L.; McKinney, J.D. (1992). Comparative molecular field analysis of polyhalogenated dibenzo-p-dioixns, dibenzofurans, and biphenyls. J. Med. Chem. 35, 3660-2666.
Waller, C.; McKinney, J. (1995). Three-dimensional quantitative structure-activity relationships of dioxins and dioxin-like compounds: model validation and Ah receptor characterization. Chem. Res. Toxicol. 8, 847-858.
Walter, G.L.; Jones, P.D.; Giesy, J.P. Pathologic alterations in adult rainbow trout, Oncorhynchus mykiss, exposed to dietary 2,3,7,8-tetrachlorodibenzo-p-dioxin. Aquat. Toxicol. 2000, 50, 287-299.
Whitlock, J.P.; Okino, S.T.; Dong, L.Q.; Ko, H.S.P.; Clarke Katzenberg, R.; Qiang, M.; Li, W. 1996. Induction of cytochrome P4501A1: a model for analyzing mammalian gene transcription. Faseb. J. 10, 809-818.
Whyte, J.J.; Jung, R.E.; Schmitt, C.J.; Tillitt, D.E. (2008). Ethoxyresorufin-O-deethylase (EROD) activity in fish as a biomarker of chemical exposure. Crit. Rev. Toxicol. 30 (4), 347-570.
Wirgin, I.; Roy, N.K.; Loftus, M.; Chambers, R.C.; Franks, D.G.; Hahn, M.E. 2011. Mechanistic basis of resistance to PCBs in Atlantic tomcod from the Hudson River. Science. 331, 1322-1324.
Yamauchi, M.; Kim, E.Y.; Iwata, H.; Shima, Y.; Tanabe, S. Toxic effects of 2,3,7,8-tetrachlorodibenzo-p-dioxin (TCDD) in developing red seabream (Pagrus major) embryos: an association of morphological deformities with AHR1, AHR2 and CYP1A expressions. Aquat. Toxicol. 2006, 16, 166-179.
Zabel, E.W; Cook, P.M.; Peterson, R.E. Toxic equivalency factors of polychlorinated dibenzo-p-dioxin, dibenzofuran and biphenyl congeners based on early-life stage mortality in rainbow trout (Oncorhynchus mykiss). Aquat Toxicol. 1995. 31, 315-328.